calphostin complex
Homo sapiens, Comparative Toxicogenomics Database, MeSH C061465

Calphostin complex results in decreased expression of mRNA:
- F3 (PMID 15371228)

Interactions in context:
- calphostin complex inhibits the reaction [Asbestos, Crocidolite results in increased expression of F3 mRNA] (PMID 15371228)
